Relations of Homo sapiens CKAP2 in Comparative Toxicogenomics Database, through Pathway Commons
Pathway Commons computed the links between genes from records about chemicals. Many just mean that two genes share a chemical or a treatment in the cited papers.

CKAP2 has its expression controlled by NOG [PMID 27188386]; PIK3CA [PMID 20453058]; PPARA [PMID 19710929].
CKAP2 has its state changed by OGA.
CKAP2 is affected by 2-methylcholine [PMID 21179406]; 2-palmitoylglycerol [PMID 37199045]; Aflatoxin B2 alpha [PMID 30157460]; FR900359 [PMID 37730182]; Resveratrol [PMID 19167446, 23557933]; Selenium [PMID 19244175]; Vitamin E [PMID 19244175]; aflatoxin B1 [PMID 20106945, 30157460]; all-trans-retinoic acid [PMID 33167477]; aristolochic acid A [PMID 33212167]; azathioprine [PMID 22623647]; benzo[a]pyrene [PMID 30157460]; benzo[a]pyrene diol epoxide I [PMID 20382639]; benzo[e]pyrene [PMID 30157460]; bisphenol A [PMID 19490990, 25181051, 29275510]; caffeine [PMID 35688186]; calcitriol [PMID 21592394]; copper(II) oxide [PMID 22077320]; copper(II) sulfate [PMID 19549813]; coumestrol [PMID 19167446]; cyclosporin A [PMID 20106945, 21632981, 25562108, 27989131]; deoxynivalenol [PMID 31863870]; diallyl trisulfide [PMID 34995734]; dicrotophos [PMID 28302478]; dorsomorphin [PMID 27188386].
CKAP2 is affected by doxorubicin [PMID 29803840]; enzyme inhibitor [PMID 23301498]; ethyl methanesulfonate [PMID 23649840]; hydrogen peroxide [PMID 21179406]; leflunomide [PMID 28988120]; methapyrilene [PMID 30157460]; methyl methanesulfonate [PMID 23649840]; methylmercury chloride [PMID 28001369]; paracetamol [PMID 22230336]; phenylmercury acetate [PMID 26272509, 27188386]; pirinixic acid [PMID 19710929]; progesterone [PMID 21795739, 23012394, 23018184]; ribonucleotide; sodium arsenite [PMID 29301061]; sunitinib [PMID 31533062]; testosterone [PMID 21592394]; testosterone enanthate [PMID 17440010]; valproic acid [PMID 23179753, 24935251, 26272509, 27188386, 28001369].